Pathway: flavonoid biosynthesis
Organism: Aspergillus candidus

Class: Secondary metabolite biosynthesis

Member: Chalcone synthase cfoA, gene cfoA, UniProt A0A2I2F2N6, EC 2.3.1.-, 6.3.2.-
  Cofactors: pantetheine 4'-phosphate
  Function: Hybrid PKS-NRPS synthetase; part of the gene cluster that mediates the biosynthesis of chlorflavonin, a fungal flavonoid with acetolactate synthase inhibitory activity (PubMed:36704842). Within the pathway, the PKS-NRPS cfoA, is responsible for the generation of the key precursor chalcone (PubMed:36704842). The adenylation (A) domain activates benzoic acid or p-hydroxybenzoic acid which are transferred to the thiol group of the pantetheinyl residue of the T domain, and further transferred to the adjacent PKS portion of cfoA. Within the PKS portion of cfoA, benzoic acid or p-hydroxybenzoic acid act as starter units for respectively four malonyl-CoA molecules for elongation by the AT and KS domains. Afterwards, chalcone is cyclized through Claisen condensation and thereby released either spontaneously or catalyzed by the TE domain (PubMed:36704842). Then, a new type of chalcone isomerase, cfoK, catalyzes the conversion of the chalcone into a flavanone by a histidine-mediated oxa-Michael addition mechanism. The desaturation of flavanone to flavone is catalyzed by a new type of flavone synthase, the flavin mononucleotide (FMN)-dependent oxidoreductase cfoJ. Monooxygenases cfoF, cfoG, and P450 cfoH are responsible for the hydroxylation of the flavonoid skeleton at sites C3, C8, and C2', respectively. Like cfoF, the dehydratase cfoI plays also a role in the hydroxylation of position C3. Methyltransferases cfoB, cfoC, and cfoD then catalyze the methylation of C7-OH, C8-OH, and C3-OH, respectively. Finally, the monooxygenase cfoE is responsible for the chlorination of flavonoid at position C3' (PubMed:36704842).
  Evidence for the pathway: experimental (PMID:36704842)
Member: Methyltransferase cfoB, gene cfoB, UniProt A0A2I2F2M2, EC 2.1.1.-
  Function: Methyltransferase; part of the gene cluster that mediates the biosynthesis of chlorflavonin, a fungal flavonoid with acetolactate synthase inhibitory activity (PubMed:36704842). Within the pathway, cfoB is responsible for the methylation at position C7-OH of flavonoid (PubMed:36704842). The pathway begins with the PKS-NRPS hybrid synthetase cfoA that uses benzoic acid or p-hydroxybenzoic acid as a starter unit with four rounds of chain elongation using malonyl-CoA to form the chalcone skeleton. Then, a new type of chalcone isomerase, cfoK, catalyzes the conversion of the chalcone into a flavanone by a histidine-mediated oxa-Michael addition mechanism. The desaturation of flavanone to flavone is catalyzed by a new type of flavone synthase, the flavin mononucleotide (FMN)-dependent oxidoreductase cfoJ. Monooxygenases cfoF, cfoG, and P450 cfoH are responsible for the hydroxylation of the flavonoid skeleton at sites C3, C8, and C2', respectively. Like cfoF, the dehydratase cfoI also plays a role in the hydroxylation of position C3. Methyltransferases cfoB, cfoC, and cfoD then catalyze the methylation of C7-OH, C8-OH, and C3-OH, respectively. Finally, the monooxygenase cfoE is responsible for the chlorination of flavonoid at position C3' (PubMed:36704842).
  Evidence for the pathway: experimental (PMID:36704842)
Member: Methyltransferase cfoC, gene cfoC, UniProt A0A2I2F2K7, EC 2.1.1.-
  Function: Methyltransferase; part of the gene cluster that mediates the biosynthesis of chlorflavonin, a fungal flavonoid with acetolactate synthase inhibitory activity (PubMed:36704842). Within the pathway, cfoC is responsible for the methylation at position C8-OH of flavonoid (PubMed:36704842). The pathway begins with the PKS-NRPS hybrid synthetase cfoA that uses benzoic acid or p-hydroxybenzoic acid as a starter unit with four rounds of chain elongation using malonyl-CoA to form the chalcone skeleton. Then, a new type of chalcone isomerase, cfoK, catalyzes the conversion of the chalcone into a flavanone by a histidine-mediated oxa-Michael addition mechanism. The desaturation of flavanone to flavone is catalyzed by a new type of flavone synthase, the flavin mononucleotide (FMN)-dependent oxidoreductase cfoJ. Monooxygenases cfoF, cfoG, and P450 cfoH are responsible for the hydroxylation of the flavonoid skeleton at sites C3, C8, and C2', respectively. Like cfoF, the dehydratase cfoI also plays a role in the hydroxylation of position C3. Methyltransferases cfoB, cfoC, and cfoD then catalyze the methylation of C7-OH, C8-OH, and C3-OH, respectively. Finally, the monooxygenase cfoE is responsible for the chlorination of flavonoid at position C3' (PubMed:36704842).
  Evidence for the pathway: experimental (PMID:36704842)
Member: Methyltransferase cfoD, gene cfoD, UniProt A0A2I2F2J7, EC 2.1.1.-
  Function: Methyltransferase; part of the gene cluster that mediates the biosynthesis of chlorflavonin, a fungal flavonoid with acetolactate synthase inhibitory activity (PubMed:36704842). Within the pathway, cfoD is responsible for the methylation at position C3-OH of flavonoid (PubMed:36704842). The pathway begins with the PKS-NRPS hybrid synthetase cfoA that uses benzoic acid or p-hydroxybenzoic acid as a starter unit with four rounds of chain elongation using malonyl-CoA to form the chalcone skeleton. Then, a new type of chalcone isomerase, cfoK, catalyzes the conversion of the chalcone into a flavanone by a histidine-mediated oxa-Michael addition mechanism. The desaturation of flavanone to flavone is catalyzed by a new type of flavone synthase, the flavin mononucleotide (FMN)-dependent oxidoreductase cfoJ. Monooxygenases cfoF, cfoG, and P450 cfoH are responsible for the hydroxylation of the flavonoid skeleton at sites C3, C8, and C2', respectively. Like cfoF, the dehydratase cfoI also plays a role in the hydroxylation of position C3. Methyltransferases cfoB, cfoC, and cfoD then catalyze the methylation of C7-OH, C8-OH, and C3-OH, respectively. Finally, the monooxygenase cfoE is responsible for the chlorination of flavonoid at position C3' (PubMed:36704842).
  Evidence for the pathway: experimental (PMID:36704842)
Member: Monooxygenase cfoE, gene cfoE, UniProt A0A2I2F2K8, EC 1.-.-.-
  Cofactors: FAD
  Location: Membrane; Single-pass membrane protein
  Function: Monooxygenase; part of the gene cluster that mediates the biosynthesis of chlorflavonin, a fungal flavonoid with acetolactate synthase inhibitory activity (PubMed:36704842). Within the pathway, cfoE is responsible for the chlorination of the flavonoid skeleton at position C3' (PubMed:36704842). The pathway begins with the PKS-NRPS hybrid synthetase cfoA that uses benzoic acid or p-hydroxybenzoic acid as a starter unit with four rounds of chain elongation using malonyl-CoA to form the chalcone skeleton. Then, a new type of chalcone isomerase, cfoK, catalyzes the conversion of the chalcone into a flavanone by a histidine-mediated oxa-Michael addition mechanism. The desaturation of flavanone to flavone is catalyzed by a new type of flavone synthase, the flavin mononucleotide (FMN)-dependent oxidoreductase cfoJ. Monooxygenases cfoF, cfoG, and P450 cfoH are responsible for the hydroxylation of the flavonoid skeleton at sites C3, C8, and C2', respectively. Like cfoF, the dehydratase cfoI plays also a role in the hydroxylation of position C3. Methyltransferases cfoB, cfoC, and cfoD then catalyze the methylation of C7-OH, C8-OH, and C3-OH, respectively. Finally, the monooxygenase cfoE is responsible for the chlorination of flavonoid at position C3' (PubMed:36704842).
  Evidence for the pathway: experimental (PMID:36704842)
Member: Monooxygenase cfoF, gene cfoF, UniProt A0A2I2F2J4, EC 1.14.-.-
  Cofactors: FAD
  Function: Monooxygenase; part of the gene cluster that mediates the biosynthesis of chlorflavonin, a fungal flavonoid with acetolactate synthase inhibitory activity (PubMed:36704842). Within the pathway, cfoF is responsible for the hydroxylation of the flavonoid skeleton at position C3 (PubMed:36704842). The pathway begins with the PKS-NRPS hybrid synthetase cfoA that uses benzoic acid or p-hydroxybenzoic acid as a starter unit with four rounds of chain elongation using malonyl-CoA to form the chalcone skeleton. Then, a new type of chalcone isomerase, cfoK, catalyzes the conversion of the chalcone into a flavanone by a histidine-mediated oxa-Michael addition mechanism. The desaturation of flavanone to flavone is catalyzed by a new type of flavone synthase, the flavin mononucleotide (FMN)-dependent oxidoreductase cfoJ. Monooxygenases cfoF, cfoG, and P450 cfoH are responsible for the hydroxylation of the flavonoid skeleton at sites C3, C8, and C2', respectively. Like cfoF, the dehydratase cfoI plays also a role in the hydroxylation of position C3. Methyltransferases cfoB, cfoC, and cfoD then catalyze the methylation of C7-OH, C8-OH, and C3-OH, respectively. Finally, the monooxygenase cfoE is responsible for the chlorination of flavonoid at position C3' (PubMed:36704842).
  Evidence for the pathway: experimental (PMID:36704842)
Member: FAD-dependent monooxygenase cfoG, gene cfoG, UniProt A0A2I2F2Q7, EC 1.-.-.-
  Cofactors: FAD
  Function: Monooxygenase; part of the gene cluster that mediates the biosynthesis of chlorflavonin, a fungal flavonoid with acetolactate synthase inhibitory activity (PubMed:36704842). Within the pathway, cfoG is responsible for the hydroxylation of the flavonoid skeleton at position C8 (PubMed:36704842). The pathway begins with the PKS-NRPS hybrid synthetase cfoA that uses benzoic acid or p-hydroxybenzoic acid as a starter unit with four rounds of chain elongation using malonyl-CoA to form the chalcone skeleton. Then, a new type of chalcone isomerase, cfoK, catalyzes the conversion of the chalcone into a flavanone by a histidine-mediated oxa-Michael addition mechanism. The desaturation of flavanone to flavone is catalyzed by a new type of flavone synthase, the flavin mononucleotide (FMN)-dependent oxidoreductase cfoJ. Monooxygenases cfoF, cfoG, and P450 cfoH are responsible for the hydroxylation of the flavonoid skeleton at sites C3, C8, and C2', respectively. Like cfoF, the dehydratase cfoI plays also a role in the hydroxylation of position C3. Methyltransferases cfoB, cfoC, and cfoD then catalyze the methylation of C7-OH, C8-OH, and C3-OH, respectively. Finally, the monooxygenase cfoE is responsible for the chlorination of flavonoid at position C3' (PubMed:36704842).
  Evidence for the pathway: experimental (PMID:36704842)
Member: Cytochrome P450 monooxygenase cfoH, gene cfoH, UniProt A0A2I2F2L0, EC 1.-.-.-
  Cofactors: heme
  Location: Membrane; Single-pass membrane protein
  Function: Cytochrome P450 monooxygenase; part of the gene cluster that mediates the biosynthesis of chlorflavonin, a fungal flavonoid with acetolactate synthase inhibitory activity (PubMed:36704842). Within the pathway, cfoH is responsible for the hydroxylation of the flavonoid skeleton at position C2' (PubMed:36704842). The pathway begins with the PKS-NRPS hybrid synthetase cfoA that uses benzoic acid or p-hydroxybenzoic acid as a starter unit with four rounds of chain elongation using malonyl-CoA to form the chalcone skeleton. Then, a new type of chalcone isomerase, cfoK, catalyzes the conversion of the chalcone into a flavanone by a histidine-mediated oxa-Michael addition mechanism. The desaturation of flavanone to flavone is catalyzed by a new type of flavone synthase, the flavin mononucleotide (FMN)-dependent oxidoreductase cfoJ. Monooxygenases cfoF, cfoG, and P450 cfoH are responsible for the hydroxylation of the flavonoid skeleton at sites C3, C8, and C2', respectively. Like cfoF, the dehydratase cfoI plays also a role in the hydroxylation of position C3. Methyltransferases cfoB, cfoC, and cfoD then catalyze the methylation of C7-OH, C8-OH, and C3-OH, respectively. Finally, the monooxygenase cfoE is responsible for the chlorination of flavonoid at position C3' (PubMed:36704842).
  Evidence for the pathway: experimental (PMID:36704842)
Member: Dehydratase cfoI, gene cfoI, UniProt A0A2I2F2K6, EC 4.2.1.-
  Function: Cytochrome P450 monooxygenase; part of the gene cluster that mediates the biosynthesis of chlorflavonin, a fungal flavonoid with acetolactate synthase inhibitory activity (PubMed:36704842). Within the pathway, cfoI is responsible for the hydroxylation of the flavonoid skeleton at position C3 with cfoF (PubMed:36704842). The pathway begins with the PKS-NRPS hybrid synthetase cfoA that uses benzoic acid or p-hydroxybenzoic acid as a starter unit with four rounds of chain elongation using malonyl-CoA to form the chalcone skeleton. Then, a new type of chalcone isomerase, cfoK, catalyzes the conversion of the chalcone into a flavanone by a histidine-mediated oxa-Michael addition mechanism. The desaturation of flavanone to flavone is catalyzed by a new type of flavone synthase, the flavin mononucleotide (FMN)-dependent oxidoreductase cfoJ. Monooxygenases cfoF, cfoG, and P450 cfoH are responsible for the hydroxylation of the flavonoid skeleton at sites C3, C8, and C2', respectively. Like cfoF, the dehydratase cfoI plays also a role in the hydroxylation of position C3. Methyltransferases cfoB, cfoC, and cfoD then catalyze the methylation of C7-OH, C8-OH, and C3-OH, respectively. Finally, the monooxygenase cfoE is responsible for the chlorination of flavonoid at position C3' (PubMed:36704842).
  Evidence for the pathway: experimental (PMID:36704842)
Member: Flavone synthase cfoJ, gene cfojA, UniProt A0A2I2F2M7, EC 1.14.-.-
  Cofactors: FMN
  Function: FMN-dependent oxidoreductase; part of the gene cluster that mediates the biosynthesis of chlorflavonin, a fungal flavonoid with acetolactate synthase inhibitory activity (PubMed:36704842). Within the pathway, cfoJ acts as a flavone synthase (FNS) and catalyzes the formation of a double bond between C2 and C3, converting the flavanone into a flavone (PubMed:36704842). The pathway begins with the PKS-NRPS hybrid synthetase cfoA that uses benzoic acid or p-hydroxybenzoic acid as a starter unit with four rounds of chain elongation using malonyl-CoA to form the chalcone skeleton. Then, a new type of chalcone isomerase, cfoK, catalyzes the conversion of the chalcone into a flavanone by a histidine-mediated oxa-Michael addition mechanism. The desaturation of flavanone to flavone is catalyzed by a new type of flavone synthase, the flavin mononucleotide (FMN)-dependent oxidoreductase cfoJ. Monooxygenases cfoF, cfoG, and P450 cfoH are responsible for the hydroxylation of the flavonoid skeleton at sites C3, C8, and C2', respectively. Like cfoF, the dehydratase cfoI plays also a role in the hydroxylation of position C3. Methyltransferases cfoB, cfoC, and cfoD then catalyze the methylation of C7-OH, C8-OH, and C3-OH, respectively. Finally, the monooxygenase cfoE is responsible for the chlorination of flavonoid at position C3' (PubMed:36704842).
  Evidence for the pathway: experimental (PMID:36704842)
Member: Chalcone isomerase cfoK, gene cfok, UniProt A0A2I2F2J6, EC 5.5.1.6
  a chalcone = a flavanone. PMID:36704842
  Function: Chalcone isomerase; part of the gene cluster that mediates the biosynthesis of chlorflavonin, a fungal flavonoid with acetolactate synthase inhibitory activity (PubMed:36704842). Within the pathway, cfoK acts as chalcone isomerase (CHI), the key enzyme responsible for the tricyclic formation of flavanone through Michael-type intramolecular cyclization of chalcone. The hydrogen at C2'-OH is extracted by the imidazole ring of His-33, which induces the oxa-Michael addition to form the intermediate enolate through 6-endo-trig mode cyclization. The enolate can then be stabilized by a hydrogen bond with the Tyr-50 residue. Following enol tautomerization, the C ring, a gamma-pyranone ring, is formed (PubMed:36704842). The pathway begins with the PKS-NRPS hybrid synthetase cfoA that uses benzoic acid or p-hydroxybenzoic acid as a starter unit with four rounds of chain elongation using malonyl-CoA to form the chalcone skeleton. Then, a new type of chalcone isomerase, cfoK, catalyzes the conversion of the chalcone into a flavanone by a histidine-mediated oxa-Michael addition mechanism. The desaturation of flavanone to flavone is catalyzed by a new type of flavone synthase, the flavin mononucleotide (FMN)-dependent oxidoreductase cfoJ. Monooxygenases cfoF, cfoG, and P450 cfoH are responsible for the hydroxylation of the flavonoid skeleton at sites C3, C8, and C2', respectively. Like cfoF, the dehydratase cfoI plays also a role in the hydroxylation of position C3. Methyltransferases cfoB, cfoC, and cfoD then catalyze the methylation of C7-OH, C8-OH, and C3-OH, respectively. Finally, the monooxygenase cfoE is responsible for the chlorination of flavonoid at position C3' (PubMed:36704842).
  Evidence for the pathway: experimental (PMID:36704842)
